An enzyme

Reaction:
Hydrolysis of (1->4)-beta-D-glucosidic linkages in cellulose and cellotetraose, releasing cellobiose from the non-reducing ends of the chains

Reactions in KEGG:
1,4-beta-D-Glucan(n+2) + H2O <=> 1,4-beta-D-Glucan(n) + Cellobiose (R06200)
Cellodextrin <=> Cellobiose (R11308)
Cellulose + H2O <=> Cellulose + Cellobiose (R02886)

Pathways:
Starch and sucrose metabolism (map00500)
Metabolic pathways (map01100)

Name of this enzyme: cellulose 1,4-beta-cellobiosidase (non-reducing end)
EC 3.2.1.91
Class: Hydrolases > Glycosylases > Glycosidases, i.e. enzymes that hydrolyse O- and S-glycosyl compounds
Systematic name: 4-beta-D-glucan cellobiohydrolase (non-reducing end)
Also called: exo-cellobiohydrolase; beta-1,4-glucan cellobiohydrolase; beta-1,4-glucan cellobiosylhydrolase; 1,4-beta-glucan cellobiosidase; exoglucanase; avicelase; CBH 1; C1 cellulase; cellobiohydrolase I; cellobiohydrolase; exo-beta-1,4-glucan cellobiohydrolase; 1,4-beta-D-glucan cellobiohydrolase; cellobiosidase

Orthologs:
cellulose 1,4-beta-cellobiosidase (CBH1, K01225)
cellulose 1,4-beta-cellobiosidase (CBH2, cbhA, K19668)

History:
EC 3.2.1.91 created 1976, modified 2011

References:
Berghem LE and Pettersson LG. The mechanism of enzymatic cellulose degradation. Purification of a cellulolytic enzyme from Trichoderma viride active on highly ordered cellulose. Eur J Biochem 37:21-30 (1973) PMID:4738092
Eriksson KE and Pettersson B. Extracellular enzyme system utilized by the fungus Sporotrichum pulverulentum (Chrysosporium lignorum) for the breakdown of cellulose. 3. Purification and physico-chemical characterization of an exo-1,4-beta-glucanase. Eur J Biochem 51:213-8 (1975) PMID:235428
Halliwell G et al. The role of component C 1  in cellulolytic systems. Biochem J 127:43P (1972) PMID:5076675
